# 4-Hydroxy-3-methylbenzoate
KEGG compound C21167
Also called: 4-Hydroxy-m-toluate

[Properties]
  Formula: C8H8O3
  Exact mass: 152.0473
  Mol weight: 152.15

[Reactions]
  4-Hydroxy-3-methylbenzaldehyde + NADP+ + H2O <=> 4-Hydroxy-3-methylbenzoate + NADPH + H+ (R11195, EC 1.2.1.96)
  4-Hydroxy-3-methylbenzoate <=> 4-Hydroxyisophthalate (R11196)

[Pathways]
  Toluene degradation (map00623)
  Microbial metabolism in diverse environments (map01120)

[Cross-references]
  CAS: 499-76-3
  PubChem: 313369427
  PDB-CCD: A1LXW[PDBj]
